Automatic matches of the figure's words to Homo sapiens gene names (unchecked): MR1, APC, IFNG, FAS, CD4, APCS

Caption: Summary of potential involvement of unconventional T-cells in liver injury. Antigen presenting cells (APCs) activate distinct subsets of unconventional T-cells, including mucosal associated invariant T (MAIT) cells, γδ T-cells and natural killer T-cells (NKT) (type I and II) through presentation of specific antigens or metabolites. Upon activation, cells including activated T lymphocytes, Kupffer cells, and innate-like T cells secrete cytokines that can influence the outcome of liver injury. Their cytokine and cellular interactions can either confer protection, by promoting repair and immune regulation, or exacerbate pathology by amplifying cytotoxic and inflammatory pathways leading to liver damage, which could be relevant to drug-induced liver injury (DILI) pathologies. Abbreviations: APC, antigen presenting cell; CD1, cluster of differentiation 1; MHC, major histocompatibility complex; MR1, major histocompatibility complex I-related protein; NKT, natural killer T-cell: MAIT, mucosal associated invariant T-cell, HSC, hepatic stellate cell; TCR, T-cell receptor
Paper: Insights into
the Biochemical and Immune Mechanisms
in Drug-Induced Liver Injury Pathogenesis. Eleanor Saville, et al. Chem Res Toxicol. 2026 Feb 12;39(3). PMC12997246, F2
Pathway figure: Potential involvement of unconventional T-cells in liver injury
